ZDHHC24, zinc finger, DHHC-type containing 24 (Macaca mulatta)

Lipid-related gene in the LIPID MAPS Proteome Database (LMP015030). Gene ID 713870. UniProt F7GVE4.

Alternate names: probable palmitoyltransferase ZDHHC24; putative palmitoyltransferase ZDHHC24;
Map Location: chromosome:14
EC Number: 2.3.1.225
Catalytic Activity: Palmitoyl-CoA + [protein]-L-cysteine = [protein]-S-palmitoyl-L-cysteine + CoA.
Similarity: Belongs to the DHHC palmitoyltransferase family.
Similarity: Contains 1 DHHC-type zinc finger.
Similarity: Contains DHHC-type zinc finger.
GO function: protein-cysteine S-palmitoyltransferase activity (IEA); zinc ion binding (IEA)
GO component: integral component of membrane (IEA)
Domains: Zinc finger, DHHC-type, palmitoyltransferase